Reaction: Xylan (4 backbone units, 1 glcur side chain) [side 1] = Xylan (4 backbone units, 1 glcur side chain) [side 2]
Mass and charge balanced. Transport between compartments.
Compounds:
- Xylan (4 backbone units, 1 glcur side chain) (MNXM146654; biggM:xylan4)

The same reaction in each source database:
- BiGG: Xylan (4 backbone units, 1 glcur side chain) [model boundary] = Xylan (4 backbone units, 1 glcur side chain) [extracellular]

Names: Xylan (4 backbone units, 1 glcur side chain) exchange

Source identifiers: BiGG EX_xylan4_e
MetaNetX MNXR143091
